EC 2.4.1.158: 13-hydroxydocosanoate 13-beta-glucosyltransferase

Other names: 13-glucosyloxydocosanoate 2'-beta-glucosyltransferase; UDP-glucose-13-hydroxydocosanoate glucosyltransferase
Class: Transferases (EC 2.-.-.-) > Glycosyltransferases (EC 2.4.-.-) > Hexosyltransferases (EC 2.4.1.-)
Reaction catalysed:
- 13-hydroxydocosanoate + UDP-alpha-D-glucose = 13-(beta-D-glucosyloxy)docosanoate + UDP + H(+)
Rhea reactions: 13-hydroxydocosanoate + UDP-alpha-D-glucose = 13-(beta-D-glucosyloxy)docosanoate + UDP + H(+) (RHEA:22316)
Comments:
- 13-beta-D-Glucosyloxydocosanoate can also act as acceptor, leading to the formation by Candida bogoriensis of the extracellular glycolipid, hydroxydocosanoate sophoroside diacetate.
